# (GalNAc)1 (GlcNAc)4 (LFuc)1 (Man)3 (Neu5Ac)1 (Asn)1
KEGG glycan G11446

[Properties]
Mass: 1939.8 (Asn)
Composition: (GalNAc)1 (GlcNAc)4 (LFuc)1 (Man)3 (Neu5Ac)1 (Asn)1

[Cross-references]
GlyTouCan: G45264AM
JCGGDB: JCGG-STR015574

[References]
Dell A et al. Structural analysis of the oligosaccharides derived from glycodelin, a human glycoprotein with potent immunosuppressive and contraceptive activities. J Biol Chem 270:24116-26 (1995) PMID:7592613
